Possible Homo sapiens genes, matched automatically to the figure's text: CRP, HAMP, FGA, AGT, LBP, APCS, PLG, IL4, APOH, SERPINE1, TH, MBL2, SERPING1, TF, HRG

Caption: According to IPA categorization, up-regulated proteins are coloured in red. The assessment of significantly enriched processes networks for differentially expressed proteins was performed by evaluating the probability of a random intersection between the differentially expressed proteins with functional processes by applying the hypergeometric test. The pathway components identified by the algorithm or with no significant differences in their expression levels are reported in white and blue, respectively. Molecules are named according to IPA software.
Paper: An Integrated Approach Based on Multiplexed Protein Array and iTRAQ Labeling for In-Depth Identification of Pathways Associated to IVF Outcome. Valeria Severino, et al. PLoS One. 2013;8(10):e77303. PMC3797768, F4
Pathway figure: An Integrated Approach Based on Multiplexed Protein Array and iTRAQ Labeling for In-Depth Identification of Pathways Associated to IVF Outcome
